# AouR - Bifidobacteriaceae

Organism: Bifidobacteriaceae
Source: RegPrecise 3
Regulator type: Transcription factor
Genomes: Bifidobacterium longum NCC2705 (5 genes); Bifidobacterium dentium Bd1 (6 genes); Bifidobacterium animalis subsp. lactis AD011 (3 genes)
Most common sites: ATGCGAAAACTTTCGCAAAC, TTTTGCAAAAACTTCCATGT, GTTTGCGAAAGTTTTCGCAT, ATATGAAACAGTTTTCGCAT, TGATGAAATGATTTTGAAAA, TTTTCAAAATCATTTCATCA

Regulated gene orthologs, most conserved first:
- hypBA1 (Non-reducing end beta-L-arabinofuranosidase (EC 3.2.1.185)): 3 of 3 genomes (BL0422, BDP_1703, BLA_1513)
- aouR (Arabinose oligosaccharide utilization transcriptional regulator, LacI family): 3 of 3 genomes (BL0426, BDP_1707, BLA_1514)
- aouA (Arabinose oligosaccharide ABC transporter, sugar-binding protein): 2 of 3 genomes (BL0425, BDP_1706)
- aouB (Arabinose oligosaccharide ABC transporter, permease protein 1): 2 of 3 genomes (BL0424, BDP_1705)
- aouC (Arabinose oligosaccharide ABC transporter, permease component 2): 2 of 3 genomes (BL0423, BDP_1704)
- hypBA2 (Beta-L-arabinobiosidase (EC 3.2.1.187)): 1 of 3 genomes (BDP_1701)
- aouT (Arabinose oligosaccharide permease): 1 of 3 genomes (BLA_1512)

Biological process: Arabinose oligosaccharide utilization
Regulator family: LacI
